Ortholog: dual specificity tyrosine-phosphorylation-regulated kinase 2/3/4
KEGG ortholog K18669
Symbol: DYRK2_3_4
EC: 2.7.12.1

Pathways:
Cell cycle - yeast (map04111)

Functional classification:
KEGG Orthology (KO) > Brite Hierarchies > Protein families: metabolism > Protein kinases
Enzymes > 2. Transferases > 2.7  Transferring phosphorus-containing groups > 2.7.12  Dual-specificity kinases (those acting on Ser/Thr and Tyr residues) > 2.7.12.1  dual-specificity kinase
Protein kinases > Serine/threonine kinases: CMGC group > DYRK family [OT]

Genes in model organisms:
Homo sapiens (human): DYRK3, DYRK2, DYRK4
Mus musculus (house mouse): Dyrk4, Dyrk3, Dyrk2
Drosophila melanogaster (fruit fly): Dyrk3, Dyrk2
Caenorhabditis elegans (nematode): mbk-2
Rattus norvegicus (rat): Dyrk3, Dyrk4, Dyrk2
Danio rerio (zebrafish): dyrk3, dyrk2, dyrk4
Schizosaccharomyces pombe (fission yeast): pom1

Cross-references:
COG: COG0515

References:
Aranda S et al. DYRK family of protein kinases: evolutionary relationships, biochemical properties, and functional roles. FASEB J 25:449-62 (2011) doi:10.1096/fj.10-165837
